Organism: Homo sapiens

Regulation collected from pathway and interaction resources:
- ATM (Serine-protein kinase ATM) acts on [this gene product] [SPIKE; PMID 17525332, 20164059]
- AR (Androgen receptor) regulates transcription of [this gene product] [HTRIdb; PMID 20610535]
- FOXP3 (Forkhead box protein P3) regulates transcription of [this gene product] [HTRIdb; PMID 20554955]
- YY1 (Transcriptional repressor protein YY1) represses transcription of [this gene product] [JASPAR, ORegAnno, DoRothEA confidence A; PMID 22951020]
- Binding partners, no direction known: UPF1 [HPRD, SPIKE; PMID 15231747]; WWOX [DOMINO, SPIKE; PMID 16055720]

Intercellular roles and location: intracellular

Target: RPRD2
Identifier: Q5VT52
Protein name: Regulation of nuclear pre-mRNA domain-containing protein 2